A drug

Properties
Formula: C21H41N7O12
Exact mass: 583.2813
Mol weight: 583.59
Source: Streptomyces humidus

Efficacy
Antibacterial, Protein biosynthesis inhibitor

Targets
30S ribosomal subunit

Pathways of the targets
Ribosome (ko03010)

Class
Antibacterial
DG01447  Aminoglycoside antibiotic

The drug described above: Dihydrostreptomycin (INN)
KEGG drug D07840

Classification
Anatomical Therapeutic Chemical (ATC) classification > S SENSORY ORGANS > S01 OPHTHALMOLOGICALS > S01A ANTIINFECTIVES > S01AA Antibiotics > S01AA15 Dihydrostreptomycin
Drug groups > Antibacterial > DG01447  Aminoglycoside antibiotic > DG01122  Dihydrostreptomycin
Antimicrobials > Antibacterials > Protein biosynthesis inhibitor > Aminoglycoside

Comment
Same as: C01023
ATC code: S01AA15
Chemical structure group: DG01122

Cross-references
CAS: 128-46-1
PubChem: 96024537
PDB-CCD: 71R[PDBj]
LigandBox: D07840
NIKKAJI: J10.276H
